Class: enzyme

Ligands:
compound 16 [PMID: 17480064] (inhibitor, inhibition; pIC50 6.7; human; PMID 17480064)

Target: MAPK activated protein kinase 3
Family: MAPKAPK subfamily
Genes: human MAPKAPK3; mouse Mapkapk3; rat Mapkapk3